EC 2.2.1.7: 1-deoxy-D-xylulose-5-phosphate synthase (BRENDA) (part 3 of 5)
Reaction: pyruvate + D-glyceraldehyde 3-phosphate = 1-deoxy-D-xylulose 5-phosphate + CO2

Protein in Plasmodium vivax: PVX_082790 (A5K817) [Handa 2013]; studied in [Battistini 2016]
Natural substrates and products in Plasmodium vivax: pyruvate + D-glyceraldehyde 3-phosphate -> 1-deoxy-D-xylulose 5-phosphate + CO2 [Handa 2013, Battistini 2016]
Cofactors in Plasmodium vivax: thiamine diphosphate [Handa 2013, Battistini 2016]
Metals and ions in Plasmodium vivax: Mg2+ (molar ratio of Mg2+ to enzyme is 0.97. The results suggest that Mg(II) may serve both a structural and catalytic role in the catalytic core and that Mg(II) is bound to the catalytic core with a higher affinity than thiamine diphosphate) [Handa 2013]
Inhibitors (-) in Plasmodium vivax: 3-Fluoropyruvate (competitive with respect to pyruvate) [Handa 2013]; EDTA (completely active after dialysis against EDTA. Incubation of the enzyme with saturated ammonium sulfate and 5.0mM EDTA at pH 3.5 leads to the complete loss of DXScc activity, with only a 25% recovery of activity upon the addition of Mg(II)) [Handa 2013]; 3-fluoro-2-oxopropanoate (competitive inhibition with respect to pyruvate) [Battistini 2016]; Methylacetylphosphonate (competitive inhibition with respect to pyruvate) [Battistini 2016]
Ki in Plasmodium vivax: 0.2 mM for 3-Fluoropyruvate (pH and temperature not specified in the publication) [Handa 2013]; 0.035 mM for 3-fluoro-2-oxopropanoate (apparent value, at pH 7.0 and 37°C) [Battistini 2016]; 0.075 mM for Methylacetylphosphonate (apparent value, at pH 7.0 and 37°C) [Battistini 2016]
KM in Plasmodium vivax: 0.019 mM for D-glyceraldehyde 3-phosphate (pH and temperature not specified in the publication) [Handa 2013]; 0.87 mM for pyruvate (pH and temperature not specified in the publication) [Handa 2013]; 0.026 mM for D-glyceraldehyde 3-phosphate (apparent value, at pH 7.0 and 37°C) [Battistini 2016]; 1.09 mM for pyruvate (apparent value, at pH 7.0 and 37°C) [Battistini 2016]
kcat in Plasmodium vivax: 9.5 s-1 for pyruvate (pH and temperature not specified in the publication) [Handa 2013]; 11 s-1 for D-glyceraldehyde 3-phosphate (pH and temperature not specified in the publication) [Handa 2013]; 6.4 s-1 for D-glyceraldehyde 3-phosphate (apparent value, at pH 7.0 and 37°C) [Battistini 2016]; 6.6 s-1 for pyruvate (apparent value, at pH 7.0 and 37°C) [Battistini 2016]
kcat/KM in Plasmodium vivax: 11 mM-1 s-1 for pyruvate (pH and temperature not specified in the publication) [Handa 2013]; 570 mM-1 s-1 for D-glyceraldehyde 3-phosphate (pH and temperature not specified in the publication) [Handa 2013]; 240 mM-1 s-1 for D-glyceraldehyde 3-phosphate (apparent value, at pH 7.0 and 37°C) [Battistini 2016]; 250 mM-1 s-1 for pyruvate (apparent value, at pH 7.0 and 37°C) [Battistini 2016]
Specific activity in Plasmodium vivax: 1.2 µmol/min/mg (pH and temperature not specified in the publication) [Handa 2013]
Subunits in Plasmodium vivax: homodimer (2 * 115000, SDS-PAGE) [Handa 2013]; homodimer (2 * 103822, MALDI-MS analysis) [Handa 2013]; homodimer (2 * 103921, calculated from sequence) [Handa 2013]
Molecular weight in Plasmodium vivax: 103822 Da (2 * 103822, MALDI-MS analysis) [Handa 2013]; 103921 Da (2 * 103921, calculated from sequence) [Handa 2013]; 115000 Da (2 * 115000, SDS-PAGE) [Handa 2013]; 260000 Da (gel filtratiion) [Handa 2013]
pH optimum in Plasmodium vivax: 7-7.5 [Handa 2013]
Cloning in Plasmodium vivax: use of a step wise deletion approach for the successful production of a catalytically active and soluble form of Plasmodium vivax 1-deoxy-D-xylulose-5-phosphate synthase in Escherichia coli. Signal and transit peptide removed soluble and functionally active enzyme is expressed in Escherichia coli [Handa 2013]; expressed in Escherichia coli BL21(DE3) cells [Battistini 2016]
Purification in Plasmodium vivax: Ni-NTA column chromatography and Superdex gel filtration [Battistini 2016]
Application in Plasmodium vivax: medicine (development of 1-deoxy-D-xylulose-5-phosphate synthase inhibitors to treat Plasmodium vivax malaria) [Handa 2013]
Names used in Plasmodium vivax: DXS [Handa 2013, Battistini 2016]

Protein in Botryococcus braunii: DXS-I (H5ZXI0), DXS-II (H5ZXI1) (DXS-I (H5ZXI0): isoform DXS-II; DXS-II (H5ZXI1): isoform DXS-II) [Matsushima 2012]
Substrates and products in Botryococcus braunii: pyruvate + D-glyceraldehyde 3-phosphate -> 1-deoxy-D-xylulose 5-phosphate + CO2 [Matsushima 2012]
Metals and ions in Botryococcus braunii: Mg2+ (required, maximal activity at 4-12 mM) [Matsushima 2012]
KM in Botryococcus braunii: 0.47 mM for D-glyceraldehyde 3-phosphate (pH 7.8, 32°C) [Matsushima 2012]; 0.72 mM for pyruvate (pH 7.8, 32°C) [Matsushima 2012]; 0.75 mM for pyruvate (pH 7.8, 32°C) [Matsushima 2012]; 0.87 mM for D-glyceraldehyde 3-phosphate (pH 7.8, 32°C) [Matsushima 2012]; 1 mM for D-glyceraldehyde 3-phosphate (pH 7.8, 32°C) [Matsushima 2012]; 1.8 mM for pyruvate (pH 7.8, 32°C) [Matsushima 2012]
kcat in Botryococcus braunii: 1.9 s-1 for pyruvate (pH 7.8, 32°C) [Matsushima 2012]; 2 s-1 for D-glyceraldehyde 3-phosphate (pH 7.8, 32°C) [Matsushima 2012]; 2.4 s-1 for pyruvate (pH 7.8, 32°C) [Matsushima 2012]; 5.6 s-1 for pyruvate (pH 7.8, 32°C) [Matsushima 2012]; 6 s-1 for D-glyceraldehyde 3-phosphate (pH 7.8, 32°C) [Matsushima 2012]
Expression in Botryococcus braunii: mRNA accumulation patterns over time are almost identical among the three DXS isoforms reaching the highest expression levels on day 6 after inoculation into fresh medium [Matsushima 2012]
Localisation in Botryococcus braunii: plastid (sequence contains a plastid targeting peptide) [Matsushima 2012]
Post-translational modification in Botryococcus braunii: proteolytic modification (sequence contains a plastid targeting peptide) [Matsushima 2012]
Subunits in Botryococcus braunii: x * 78500, calculated including plastid targeting peptide, x * 72500, calculated for mature protein [Matsushima 2012]; x * 82300, calculated including plastid targeting peptide, x * 77400, calculated for mature protein [Matsushima 2012]; x * 83100, calculated including plastid targeting peptide, x * 77400, calculated for mature protein [Matsushima 2012]
Molecular weight in Botryococcus braunii: 72500 Da (x * 78500, calculated including plastid targeting peptide, x * 72500, calculated for mature protein) [Matsushima 2012]; 77400 Da (x * 82300, calculated including plastid targeting peptide, x * 77400, calculated for mature protein) [Matsushima 2012]; 77400 Da (x * 83100, calculated including plastid targeting peptide, x * 77400, calculated for mature protein) [Matsushima 2012]; 78500 Da (x * 78500, calculated including plastid targeting peptide, x * 72500, calculated for mature protein) [Matsushima 2012]; 82300 Da (x * 82300, calculated including plastid targeting peptide, x * 77400, calculated for mature protein) [Matsushima 2012]; 83100 Da (x * 83100, calculated including plastid targeting peptide, x * 77400, calculated for mature protein) [Matsushima 2012]
pH optimum in Botryococcus braunii: 8.5-9 [Matsushima 2012]
Temperature optimum in Botryococcus braunii: 32 °C [Matsushima 2012]; 34 °C [Matsushima 2012]
Temperature range in Botryococcus braunii: 50 °C (75% of the activity at 34°C) [Matsushima 2012]
Thermal stability in Botryococcus braunii: 35 °C (sharp decrease in activity above) [Matsushima 2012]
Storage in Botryococcus braunii: -20°C, elution buffer containing 30% glycerol, storage for around 10 days with no significant loss of activity [Matsushima 2012]
Names used in Botryococcus braunii: DXS-I [Matsushima 2012]; DXS-II [Matsushima 2012]

Protein in Ginkgo biloba: Q5J7B4 (gene dxs1 and dxs2) [Kim 2006]; Q5J5B3 (gene dxs) [Gong 2006]; studied in [Cordoba 2009]
Natural substrates and products in Ginkgo biloba: gingkolides are diterpenoids and potent platelet-activating factor antagonists [Kim 2006]; pyruvate + D-glyceraldehyde 3-phosphate -> 1-deoxy-D-xylulose 5-phosphate + CO2 (the enzyme catalyzes the first committed step in the 2C-methyl-D-erythritol-4-phosphate, MEP, pathway which leads to the biosynthesis of gingkolides, overview, gingkolides are synthesized in roots and then translocated to the leaves) [Kim 2006]; pyruvate + D-glyceraldehyde 3-phosphate -> 1-deoxy-D-xylulose 5-phosphate + CO2 (the enzyme catalyzes the first committed step in the 2C-methyl-D-erythritol-4-phosphate, MEP, pathway which leads to the biosynthesis of gingkolides, in which the enzyme expression level might play a regulatory role) [Gong 2006]
Substrates and products in Ginkgo biloba: pyruvate + D-glyceraldehyde 3-phosphate -> 1-deoxy-D-xylulose 5-phosphate + CO2 [Kim 2006, Gong 2006]; pyruvate + glyceraldehyde 3-phosphate -> 1-deoxy-D-xylulose 5-phosphate + CO2 [Cordoba 2009]
Activators (+) in Ginkgo biloba: the enzyme expression is induced by elicitors including methyl jasmonate, ceric ammonium sulfate, arachidonic acid, and acetyl salicylic acid [Gong 2006]
Function in Ginkgo biloba: physiological function (first enzyme of the methyl-D-erythritol 4-phsophate pathway in plants, influence on isoprenoid synthesis) [Cordoba 2009]
Source tissue in Ginkgo biloba: embryo (culture) [Kim 2006]; leaf (DXS1) [Kim 2006]; DXS2 is exclusively expressed in embryonic roots, while DXS1 is expressed to a higher extent in leaves [Kim 2006]; root [Kim 2006, Gong 2006]; callus [Gong 2006]; cell culture [Gong 2006]; leaf [Gong 2006]; tissue expression profile in absence and presence of elicitors, overview [Gong 2006]; pericarp [Gong 2006]; seed [Gong 2006]; stem [Gong 2006]
Subunits in Ginkgo biloba: DXS domain structure and conserved motifs, overview [Gong 2006]
Cloning in Ginkgo biloba: gene dxs2, cloning from embryonic roots, DNA and amino acid sequence determination and analysis, phylogenetic analysis, expression in and complementation of an enzyme-deficient Escherichia coli mutant strain [Kim 2006]; gene dxs, DNA and amino acid sequence determination and analysis, expression profile analysis, phylogenetic analysis, expression in Escherichia coli strain DH5alpha [Gong 2006]
Names used in Ginkgo biloba: DXS [Kim 2006, Gong 2006, Cordoba 2009]; 1-deoxy-D-xylulose-5-phosphate synthase [Cordoba 2009]; GbDXS1 [Cordoba 2009]; GbDXS2 [Cordoba 2009]

Protein in Solanum lycopersicum: tomato [Lois 2000]; studied in [Cordoba 2009]; C7U110 [Garcia-Alcazar 2017]
Natural substrates and products in Solanum lycopersicum: pyruvate + D-glyceraldehyde 3-phosphate -> 1-deoxy-D-xylulose 5-phosphate + CO2 [Garcia-Alcazar 2017]
Substrates and products in Solanum lycopersicum: pyruvate + glyceraldehyde 3-phosphate -> 1-deoxy-D-xylulose 5-phosphate + CO2 [Cordoba 2009]
Function in Solanum lycopersicum: physiological function (first enzyme of the methyl-D-erythritol 4-phsophate pathway in plants, influence on isoprenoid synthesis) [Cordoba 2009]; malfunction (The wls-2297 mutant enzyme's severe deficiency in chlorophylls and carotenoids promotes an albino phenotype. Additionally, growth of enzyme mutant seedlings is arrested without developing vegetative organs, which results in premature lethality) [Garcia-Alcazar 2017]; physiological function (the enzyme is essentially required for the development and survival of tomato plants) [Garcia-Alcazar 2017]
Localisation in Solanum lycopersicum: plastid (N-terminal domain shows general features of plastidial targeting sequences) [Lois 2000]; plastid [Garcia-Alcazar 2017]
Source tissue in Solanum lycopersicum: fruit (level of mRNA increases greatly during fruit ripening, highest level detectable in orange fruit, predominantly in the outer cell-layers of the pericarp) [Lois 2000]; inflorescence (RNA blot hybridization) [Lois 2000]; leaf (young, developing and fully expanded leaves, RNA blot hybridisation) [Lois 2000]; mRNA not detectable in root [Lois 2000]; stem (RNA blot hybridization) [Lois 2000]; flower [Garcia-Alcazar 2017]; flower bud [Garcia-Alcazar 2017]; fruit [Garcia-Alcazar 2017]; leaf [Garcia-Alcazar 2017]; root [Garcia-Alcazar 2017]
Molecular weight in Solanum lycopersicum: 77600 Da (predicted size from gene sequence) [Lois 2000]
Cloning in Solanum lycopersicum: complementation assay in Escherichia coli [Lois 2000]; isolation of cDNA, expression analysis indicates developmental and organ-specific regulation of mRNA accumulation [Lois 2000]
Names used in Solanum lycopersicum: DXS [Lois 2000, Cordoba 2009]; 1-deoxy-D-xylulose-5-phosphate synthase [Cordoba 2009]; 1-deoxy-D-xylulose-5-phosphate synthase 1 [Garcia-Alcazar 2017]; DXS1 [Garcia-Alcazar 2017]

Protein in Plasmodium falciparum: studied in [Battistini 2016]; PF3D7_1337200 (Q8IDW0) (isolate 3D7) [Goswami 2017]
Natural substrates and products in Plasmodium falciparum: pyruvate + D-glyceraldehyde 3-phosphate -> 1-deoxy-D-xylulose 5-phosphate + CO2 [Battistini 2016, Goswami 2017]
Cofactors in Plasmodium falciparum: thiamine diphosphate [Battistini 2016, Goswami 2017]
Metals and ions in Plasmodium falciparum: Mg2+ (required) [Goswami 2017]
Inhibitors (-) in Plasmodium falciparum: 3-fluoro-2-oxopropanoate (competitive inhibition with respect to pyruvate) [Battistini 2016]; Methylacetylphosphonate (competitive inhibition with respect to pyruvate) [Battistini 2016]
Ki in Plasmodium falciparum: 0.043 mM for 3-fluoro-2-oxopropanoate (apparent value, at pH 7.0 and 37°C) [Battistini 2016]; 0.046 mM for Methylacetylphosphonate (apparent value, at pH 7.0 and 37°C) [Battistini 2016]
KM in Plasmodium falciparum: 0.016 mM for D-glyceraldehyde 3-phosphate (apparent value, at pH 7.0 and 37°C) [Battistini 2016]; 0.64 mM for pyruvate (apparent value, at pH 7.0 and 37°C) [Battistini 2016]
kcat in Plasmodium falciparum: 4.1 s-1 for D-glyceraldehyde 3-phosphate (apparent value, at pH 7.0 and 37°C) [Battistini 2016]; 4.2 s-1 for pyruvate (apparent value, at pH 7.0 and 37°C) [Battistini 2016]
kcat/KM in Plasmodium falciparum: 6.1 mM-1 s-1 for D-glyceraldehyde 3-phosphate (apparent value, at pH 7.0 and 37°C) [Battistini 2016]; 6.5 mM-1 s-1 for pyruvate (apparent value, at pH 7.0 and 37°C) [Battistini 2016]
Subunits in Plasmodium falciparum: x * 105800, estimated from SDS-PAGE [Battistini 2016]
Molecular weight in Plasmodium falciparum: 105800 Da (x * 105800, estimated from SDS-PAGE) [Battistini 2016]
pI in Plasmodium falciparum: 8.9 (calculated from amino acid sequence) [Goswami 2017]
Cloning in Plasmodium falciparum: expressed in Escherichia coli BL21(DE3) cells [Battistini 2016]
Purification in Plasmodium falciparum: Ni-NTA column chromatography and Superdex gel filtration [Battistini 2016]
Names used in Plasmodium falciparum: DXS [Battistini 2016]; DXP synthase [Goswami 2017]

Protein in Zea mays: studied in [Cordoba 2009]; dxs1 (Q58HB2), dxs2 (Q58I01) (dxs1 (Q58HB2): isoform DXS1; dxs2 (Q58I01): isoform DXS2, sequence shows two independent initiation sites representing different dxs2 primary transcript species) [Cordoba 2011]
Substrates and products in Zea mays: pyruvate + glyceraldehyde 3-phosphate -> 1-deoxy-D-xylulose 5-phosphate + CO2 [Cordoba 2009]
Inhibitors (-) in Zea mays: protein is feedback regulated in response to the inhibition of the pathway flow; protein is feedback regulated in response to the inhibition of the pathway flow [Cordoba 2011]
Function in Zea mays: physiological function (first enzyme of the methyl-D-erythritol 4-phsophate pathway in plants, influence on isoprenoid synthesis) [Cordoba 2009]
Expression in Zea mays: up-regulated (light exposure results in a transient 2fold accumulation after 5 h of illumination) [Cordoba 2011]; up-regulated (light induction, transcripts rapidly accumulate upon 1 h of illumination, and continue for up to 21 h with a final increase of 5fold above the initial level) [Cordoba 2011]
Localisation in Zea mays: chloroplast (fusion protein with green fluorescent protein is found exclusively inside the chloroplast) [Cordoba 2011]
Source tissue in Zea mays: husk [Cordoba 2011]; kernel (yellow kernel) [Cordoba 2011]; leaf (mature leaf) [Cordoba 2011]; leaf (young leaf, highest expression level) [Cordoba 2011]; expression level is lower than for isoform DXs1 [Cordoba 2011]; protein accumulates predominantly in green tissues [Cordoba 2011]; root (transcript accumulates to higher levels in the 12- and 15-day-old roots, followed by a 12fold decline in later developmental stages) [Cordoba 2011]; tassel (immature tassel) [Cordoba 2011]
Names used in Zea mays: 1-deoxy-D-xylulose-5-phosphate synthase [Cordoba 2009]; DXS [Cordoba 2009]; DXS1 [Cordoba 2009, Cordoba 2011]; DXS2 [Cordoba 2009, Cordoba 2011]

Protein in Vitis vinifera: x Vitis vinifera and x Vitis riparia [Battilana 2009]; studied in [Battilana 2011]
Substrates and products in Vitis vinifera: pyruvate + D-glyceraldehyde 3-phosphate -> 1-deoxy-D-xylulose 5-phosphate + CO2 [Battilana 2011]
KM in Vitis vinifera: 0.585 mM for pyruvate (mutant K284N, pH 8.0, 37°C) [Battilana 2011]; 0.661 mM for pyruvate (wild-type, pH 8.0, 37°C) [Battilana 2011]; 1.67 mM for D-glyceraldehyde 3-phosphate (mutant K284N, pH 8.0, 37°C) [Battilana 2011]; 1.78 mM for D-glyceraldehyde 3-phosphate (wild-type, pH 8.0, 37°C) [Battilana 2011]
kcat/KM in Vitis vinifera: 110 mM-1 s-1 for pyruvate (wild-type, pH 8.0, 37°C) [Battilana 2011]; 210 mM-1 s-1 for pyruvate (mutant K284N, pH 8.0, 37°C) [Battilana 2011]
Function in Vitis vinifera: physiological function (first enzyme in plastididal pathway of terpene biosynthesis) [Battilana 2009]
Expression in Vitis vinifera: correlation exists between the transcript profile and the accumulation of free monoterpenol odorants. The modulation of enzyme gene expression during berry development appears to be independent of nucleotide variation in the coding sequence [Battilana 2011]
Variants in Vitis vinifera: K284N (single nucleotide polymorphism, significantly associated with Muscat-flavoured varieties. Substitution influences the enzyme kinetics by increasing the catalytic efficiency and also dramatically affects monoterpene levels upon heterologous expression) [Battilana 2011]
Subunits in Vitis vinifera: x * 77000, SDS-PAGE [Battilana 2011]
Molecular weight in Vitis vinifera: 77000 Da (x * 77000, SDS-PAGE) [Battilana 2011]
pH optimum in Vitis vinifera: 8 [Battilana 2011]
Temperature optimum in Vitis vinifera: 37 °C [Battilana 2011]
Cloning in Vitis vinifera: overexpression in Nicotiana tabacum [Battilana 2011]
Application in Vitis vinifera: agriculture (single nucleotide polymorphism K284N is significantly associated with Muscat-flavoured varieties. Substitution influences the enzyme kinetics by increasing the catalytic efficiency and also dramatically affects monoterpene levels upon heterologous expression) [Battilana 2011]
Names used in Vitis vinifera: 1-deoxy-D-xylulose 5-phosphate synthase [Battilana 2009]; DXS [Battilana 2009]

Protein in Picea abies: studied in [Phillips 2007]; DXS1 (A7LA00), DXS2A (A7LA01), DXS2B (A7LA02) [Cordoba 2009]
Substrates and products in Picea abies: pyruvate + glyceraldehyde 3-phosphate -> 1-deoxy-D-xylulose 5-phosphate + CO2 [Cordoba 2009]
Function in Picea abies: physiological function (first enzyme of the methyl-D-erythritol 4-phsophate pathway in plants, influence on isoprenoid synthsese) [Cordoba 2009]
Source tissue in Picea abies: cell suspension culture (PaDXS2A is induced by treatment with chitosan, methyl salicylate, and Ceratocystis polonica (a bark beetle-associated, blue-staining fungal pathogen of Norway spruce)) [Phillips 2007]; cell suspension culture (PaDXS2B is induced by treatment with methyl jasmonate and chitosan, but is not affected by methyl salicylate or Cochlearia polonica) [Phillips 2007]; PADXS1 is constitutively expressed in photosynthetic tissues and not affected by wounding or fungal application [Phillips 2007]; PADXS2A and PADX2B expression are activated by wounding or fungal application [Phillips 2007]; sapling [Phillips 2007]
Variants in Picea abies: PADXS1 is a functional protein which is shown by complementation of a DXS-deficient Escherichia coli strain engineered to utilize mevalonate for isoprenoid biosynthesis. In the absence of mevalonate, only cells transformed with a plasmid bearing a functional PADXS1 gene are viable [Phillips 2007]; PADXS2A is a functional protein which is shown by complementation of a DXS-deficient Escherichia coli strain engineered to utilize mevalonate for isoprenoid biosynthesis. In the absence of mevalonate, only cells transformed with a plasmid bearing a functional PADXS1 gene are viable [Phillips 2007]; PADXS2B is a functional protein which is shown by complementation of a DXS-deficient Escherichia coli strain engineered to utilize mevalonate for isoprenoid biosynthesis. In the absence of mevalonate, only cells transformed with a plasmid bearing a functional PADXS1 gene are viable [Phillips 2007]
Cloning in Picea abies: cloned in Escherichia coli [Phillips 2007]
Names used in Picea abies: 1-deoxy-D-xylulose 5-phosphate synthase 2 [Phillips 2007]; PaDXS1 [Phillips 2007, Cordoba 2009]; PaDXS2A [Phillips 2007, Cordoba 2009]; PaDXS2B [Phillips 2007, Cordoba 2009]; 1-deoxy-D-xylulose-5-phosphate synthase [Cordoba 2009]; DXS [Cordoba 2009]

Protein in Populus trichocarpa: studied in [Banerjee 2013]
Natural substrates and products in Populus trichocarpa: pyruvate + D-glyceraldehyde 3-phosphate -> 1-deoxy-D-xylulose 5-phosphate + CO2 [Banerjee 2013]
Cofactors in Populus trichocarpa: thiamine diphosphate [Banerjee 2013]
Metals and ions in Populus trichocarpa: Mg2+ (required) [Banerjee 2013]
Inhibitors (-) in Populus trichocarpa: dimethylallyl diphosphate (competitive inhibitor) [Banerjee 2013]; isopentenyl diphosphate (competitive inhibitor) [Banerjee 2013]
Ki in Populus trichocarpa: 0.0654 mM for isopentenyl diphosphate (at pH 8.0 and 37°C) [Banerjee 2013]; 0.0813 mM for dimethylallyl diphosphate (at pH 8.0 and 37°C) [Banerjee 2013]
KM in Populus trichocarpa: 0.0185 mM for D-glyceraldehyde 3-phosphate (at pH 8.0 and 37°C) [Banerjee 2013]; 0.0878 mM for pyruvate (at pH 8.0 and 37°C) [Banerjee 2013]
kcat in Populus trichocarpa: 0.53 s-1 for pyruvate (at pH 8.0 and 37°C) [Banerjee 2013]; 0.64 s-1 for D-glyceraldehyde 3-phosphate (at pH 8.0 and 37°C) [Banerjee 2013]
Localisation in Populus trichocarpa: chloroplast [Banerjee 2013]
pH optimum in Populus trichocarpa: 8 [Banerjee 2013]
pH range in Populus trichocarpa: 6.5-8.5 (the enzyme does not show substantial activity below pH 6.5 and above pH 8.5) [Banerjee 2013]
Cloning in Populus trichocarpa: expressed in Escherichia coli BL21(DE3)pLysS cells [Banerjee 2013]
Purification in Populus trichocarpa: ammonium sulfate precipitation and Ni-NTA column chromatography [Banerjee 2013]
Names used in Populus trichocarpa: deoxyxylulose-5-phosphate synthase [Banerjee 2013]; DXS [Banerjee 2013]

Protein in Salvia miltiorrhiza: B4YSH1, DXS2 (C4NXC0) [Zhou 2016]
Natural substrates and products in Salvia miltiorrhiza: pyruvate + D-glyceraldehyde 3-phosphate -> 1-deoxy-D-xylulose 5-phosphate + CO2 [Zhou 2016]
Function in Salvia miltiorrhiza: malfunction (isoform DXS2 downregulation of leads to a significant decrease of tanshinone accumulation in transgenic roots) [Zhou 2016]; metabolism (enzyme overexpression significantly enhances tanshinone accumulation in transgenic roots) [Zhou 2016]; metabolism (enzyme overexpression significantly enhances tanshinone accumulation in transgenic roots. Isoform DXS2 is an important rate-limiting gene in the methylerythritol 4-phosphate pathway involved in tanshinone biosynthesis) [Zhou 2016]
Localisation in Salvia miltiorrhiza: chloroplast [Zhou 2016]
Source tissue in Salvia miltiorrhiza: leaf (highest expression) [Zhou 2016]; leaf (weakest expression) [Zhou 2016]; root (highest expression) [Zhou 2016]; root (weakest expression) [Zhou 2016]; stem [Zhou 2016]
Subunits in Salvia miltiorrhiza: x * 76700, SDS-PAGE [Zhou 2016]; x * 78200, SDS-PAGE [Zhou 2016]
pI in Salvia miltiorrhiza: 6.3 (isoelectric focusing) [Zhou 2016]; 6.4 (isoelectric focusing) [Zhou 2016]
Cloning in Salvia miltiorrhiza: expressed in transgenic hairy root lines of Salvia miltiorrhiza [Zhou 2016]
Names used in Salvia miltiorrhiza: DXS1 (isoform) [Zhou 2016]; DXS2 (isoform) [Zhou 2016]

Protein in Streptomyces sp.: studied in [Kuzuyama 2000]
Substrates and products in Streptomyces sp.: pyruvate + D-glyceraldehyde -> 1-deoxy-D-xylulose + CO2 [Kuzuyama 2000]; pyruvate + D-glyceraldehyde 3-phosphate -> 1-deoxy-D-xylulose 5-phosphate + CO2 [Kuzuyama 2000]
Cofactors in Streptomyces sp.: thiamine diphosphate (failure of DXP producting in the absence of thiamine diphosphate indicates its absolute requirement for the enzymatic reaction) [Kuzuyama 2000]
Metals and ions in Streptomyces sp.: Mg2+ (recombinant protein, optimum concentration 1 mM) [Kuzuyama 2000]; Mn2+ (recombinant protein, optimum concentration 1 mM) [Kuzuyama 2000]
Inhibitors (-) in Streptomyces sp.: EDTA (recombinant protein) [Kuzuyama 2000]
KM in Streptomyces sp.: 0.065 mM for pyruvate (recombinant protein) [Kuzuyama 2000]; 0.12 mM for D-glyceraldehyde 3-phosphate (recombinant protein) [Kuzuyama 2000]; 35 mM for D-glyceraldehyde (recombinant protein) [Kuzuyama 2000]
Subunits in Streptomyces sp.: dimer (2 * 65000-70000, gel filtration, native PAGE) [Kuzuyama 2000]
Molecular weight in Streptomyces sp.: 68000 Da (predicted size from gene sequence) [Kuzuyama 2000]; 70000 Da (recombinant protein, SDS-PAGE) [Kuzuyama 2000]
pH optimum in Streptomyces sp.: 9 (recombinant protein) [Kuzuyama 2000]
Temperature optimum in Streptomyces sp.: 42-44 °C (recombinant protein) [Kuzuyama 2000]
Cloning in Streptomyces sp.: expressed in Escherichia coli [Kuzuyama 2000]
Purification in Streptomyces sp.: recombinant protein, expressed in Escherichia coli [Kuzuyama 2000]

Protein in Arabidopsis thaliana: transgenic lines with increased or decreased enzyme levels [Estevez 2001]; DXS (Q38854) [Munoz-Bertomeu 2006, Cordoba 2009]
Natural substrates and products in Arabidopsis thaliana: pyruvate + D-glyceraldehyde 3-phosphate -> 1-deoxy-D-xylulose 5-phosphate + CO2 (plastidic isoprenoid synthesis in plants, catalyses one of the rate-limiting steps) [Estevez 2001]; pyruvate + D-glyceraldehyde 3-phosphate -> 1-deoxy-D-xylulose 5-phosphate + CO2 [Munoz-Bertomeu 2006]
Substrates and products in Arabidopsis thaliana: pyruvate + D-glyceraldehyde 3-phosphate -> 1-deoxy-D-xylulose 5-phosphate + CO2 [Estevez 2001]; pyruvate + glyceraldehyde 3-phosphate -> 1-deoxy-D-xylulose 5-phosphate + CO2 [Cordoba 2009]
Function in Arabidopsis thaliana: malfunction (knockout mutations with lethal albino plants) [Cordoba 2009]; physiological function (first enzyme of the methyl-D-erythritol 4-phsophate pathway in plants, influence on isoprenoid synthsese) [Cordoba 2009]
Localisation in Arabidopsis thaliana: plastid [Munoz-Bertomeu 2006]
Variants in Arabidopsis thaliana: overexpression of the Arabidopsis thaliana enzyme in transgenic Lavandula latifolia plants leads to increased production of essential oils in the transgenic plants, overview [Munoz-Bertomeu 2006]
Cloning in Arabidopsis thaliana: overexpression in transgenic Lavandula latifolia plants using the Agrobacterium tumefaciens transfection method [Munoz-Bertomeu 2006]
Names used in Arabidopsis thaliana: DXS [Munoz-Bertomeu 2006, Cordoba 2009]; 1-deoxy-D-xylulose-5-phosphate synthase [Cordoba 2009]; DXS1 [Cordoba 2009]; DXS2 [Cordoba 2009]; DXS3 [Cordoba 2009]

References:
[Kuzuyama 2000] Kuzuyama, T.; Takagi, M.; Takahashi, S.; Seto, H. Cloning and characterization of 1-deoxy-D-xylulose 5-phosphate synthase from Streptomyces sp. strain CL190, which uses both the mevalonate and nonmevalonate pathways for isopentenyl diphosphate biosynthesis (2000), J. Bacteriol., 182, 891-897.
[Estevez 2001] Estevez, J.M.; Cantero, A.; Reindl, A.; Reichler, S.; Leon, P. 1-Deoxy-D-xylulose-5-phosphate synthase, a limiting enzyme for plastidic isoprenoid biosynthesis in plants (2001), J. Biol. Chem., 276, 22901-22909.
[Lois 2000] Lois, L.M.; Rodriguez-Concepcion, M.; Gallego, F.; Campos, N.; Boronat, A. Carotenoid biosynthesis during tomato fruit development: Regulatory role of 1-deoxy-D-xylulose 5-phosphate synthase (2000), Plant J., 22, 503-513.
[Munoz-Bertomeu 2006] Munoz-Bertomeu, J.; Arrillaga, I.; Ros, R.; Segura, J. Up-regulation of 1-deoxy-D-xylulose-5-phosphate synthase enhances production of essential oils in transgenic spike lavender (2006), Plant Physiol., 142, 890-900.
[Kim 2006] Kim, S.; Kuzuyama, T.; Chang, Y.; Song, K.; Kim, S. Identification of class 2 1-deoxy-D-xylulose 5-phosphate synthase and 1-deoxy-D-xylulose 5-phosphate reductoisomerase genes from Ginkgo biloba and their transcription in embryo culture with respect to ginkgolide biosynthesis (2006), Planta Med., 72, 234-240.
[Gong 2006] Gong, Y.F.; Liao, Z.H.; Guo, B.H.; Sun, X.F.; Tang, K.X. Molecular cloning and expression profile analysis of Ginkgo biloba DXS gene encoding 1-deoxy-D-xylulose 5-phosphate synthase, the first committed enzyme of the 2-C-methyl-D-erythritol 4-phosphate pathway (2006), Planta Med., 72, 329-335.
[Phillips 2007] Phillips, M.A.; Walter, M.H.; Ralph, S.G.; Dabrowska, P.; Luck, K.; Uros, E.M.; Boland, W.; Strack, D.; Rodriguez-Concepcion, M.; Bohlmann, J.; Gershenzon, J. Functional identification and differential expression of 1-deoxy-D-xylulose 5-phosphate synthase in induced terpenoid resin formation of Norway spruce (Picea abies) (2007), Plant Mol. Biol., 65, 243-257.
[Cordoba 2009] Cordoba, E.; Salmi, M.; Leon, P. Unravelling the regulatory mechanisms that modulate the MEP pathway in higher plants (2009), J. Exp. Bot., 60, 2933-2943.
[Battilana 2009] Battilana, J.; Costantini, L.; Emanuelli, F.; Sevini, F.; Segala, C.; Moser, S.; Velasco, R.; Versini, G.; Stella Grando, M. The 1-deoxy-D: -xylulose 5-phosphate synthase gene co-localizes with a major QTL affecting monoterpene content in grapevine (2009), Theor. Appl. Genet., 118, 653-669.
[Handa 2013] Handa, S.; Ramamoorthya, D.; Spradlinga, T.J.; Guidaa, W.C.; Adamsb, J.H.; Bendinskasc, K.G.; Merkler, D.J. Production of recombinant 1-deoxy-D-xylulose-5-phosphate synthase from Plasmodium vivax in Escherichia coli (2013), FEBS Open Bio, 3, 124-129.
[Cordoba 2011] Cordoba, E.; Porta, H.; Arroyo, A.; San Roman, C.; Medina, L.; Rodriguez-Concepcion, M.; Leon, P. Functional characterization of the three genes encoding 1-deoxy-D-xylulose 5-phosphate synthase in maize (2011), J. Exp. Bot., 62, 2023-2038.
[Battilana 2011] Battilana, J.; Emanuelli, F.; Gambino, G.; Gribaudo, I.; Gasperi, F.; Boss, P.K.; Grando, M.S. Functional effect of grapevine 1-deoxy-D-xylulose 5-phosphate synthase substitution K284N on Muscat flavour formation (2011), J. Exp. Bot., 62, 5497-5508.
[Matsushima 2012] Matsushima, D.; Jenke-Kodama, H.; Sato, Y.; Fukunaga, Y.; Sumimoto, K.; Kuzuyama, T.; Matsunaga, S.; Okada, S. The single cellular green microalga Botryococcus braunii, race B possesses three distinct 1-deoxy-D-xylulose 5-phosphate synthases (2012), Plant Sci., 185-186, 309-320.
[Banerjee 2013] Banerjee, A.; Wu, Y.; Banerjee, R.; Li, Y.; Yan, H.; Sharkey, T.D. Feedback inhibition of deoxy-D-xylulose-5-phosphate synthase regulates the methylerythritol 4-phosphate pathway (2013), J. Biol. Chem., 288, 16926-16936.
[Battistini 2016] Battistini, M.R.; Shoji, C.; Handa, S.; Breydo, L.; Merkler, D.J. Mechanistic binding insights for 1-deoxy-D-xylulose-5-phosphate synthase, the enzyme catalyzing the first reaction of isoprenoid biosynthesis in the malaria-causing protists, Plasmodium falciparum and Plasmodium vivax (2016), Protein Expr. Purif., 120, 16-27.
[Goswami 2017] Goswami, A.M. Computational analysis, structural modeling and ligand binding site prediction of Plasmodium falciparum 1-deoxy-D-xylulose-5-phosphate synthase (2017), Comput. Biol. Chem., 66, 1-10 .
[Zhou 2016] Zhou, W.; Huang, F.; Li, S.; Wang, Y.; Zhou, C.; Shi, M.; Wang, J.; Chen, Y.; Wang, Y.; Wang, H.; Kai, G. Molecular cloning and characterization of two 1-deoxy-D-xylulose-5-phosphate synthase genes involved in tanshinone biosynthesis in Salvia miltiorrhiza (2016), Mol. Breed., 36, 124 .
[Garcia-Alcazar 2017] Garcia-Alcazar, M.; Gimenez, E.; Pineda, B.; Capel, C.; Garcia-Sogo, B.; Sanchez, S.; Yuste-Lisbona, F.J.; Angosto, T.; Capel, J.; Moreno, V.; Lozano, R. Albino T-DNA tomato mutant reveals a key function of 1-deoxy-D-xylulose-5-phosphate synthase (DXS1) in plant development and survival (2017), Sci. Rep., 7, 45333 .